RHEA:51448: chenodeoxycholate + reduced [NADPH--hemoprotein reductase] + O2 = alpha-muricholate + oxidized [NADPH--hemoprotein reductase] + H2O + H(+)

Left side:
- chenodeoxycholate: CHEBI:36234; formula C24H39O4, charge -1; SMILES C[C@H](CCC(=O)[O-])[C@H]1CC[C@H]2[C@@H]3[C@H](O)C[C@@H]4C[C@H](O)CC[C@]4(C)[C@H]3CC[C@]12C
- reduced [NADPH--hemoprotein reductase]: GENERIC:11964; reactive part FMNH2 (CHEBI:57618)
- O2 [dioxygen]: CHEBI:15379; formula O2, charge 0; SMILES O=O
Right side:
- alpha-muricholate [α-muricholate]: CHEBI:134116; formula C24H39O5, charge -1; SMILES C[C@H](CCC(=O)[O-])[C@H]1CC[C@H]2[C@@H]3[C@H](O)[C@@H](O)[C@@H]4C[C@H](O)CC[C@]4(C)[C@H]3CC[C@]12C
- oxidized [NADPH--hemoprotein reductase]: GENERIC:11965; reactive part FMN (CHEBI:58210)
- H2O [water]: CHEBI:15377; formula H2O, charge 0; SMILES O
- H(+) [hydron]: CHEBI:15378; formula H, charge 1; SMILES [H+]
Reaction SMILES (left to right): [H][C@@]12C[C@H](O)CC[C@]1(C)[C@@]1([H])CC[C@@]3(C)[C@@]([H])(CC[C@]3([H])[C@H](C)CCC(=O)[O-])[C@]1([H])[C@H](O)C2.CC1=C(C)C=C2C(=C1)NC1=C(NC(=O)NC1=O)N2C[C@H](O)[C@H](O)[C@H](O)COP(=O)([O-])[O-].O=O>>[H][C@@]12CC[C@]([H])([C@H](C)CCC(=O)[O-])[C@@]1(C)CC[C@]1([H])[C@@]3(C)CC[C@@H](O)C[C@@]3([H])[C@H](O)[C@@H](O)[C@@]21[H].CC1=C(C)C=C2C(=C1)/N=C1/C(=O)[N-]C(=O)N=C1N2C[C@H](O)[C@H](O)[C@H](O)COP(=O)([O-])[O-].[H]O[H].[H+]
Status: approved, chemically balanced.

Enzymes curated in Swiss-Prot (2 proteins, 2 organisms):
- Mus musculus (Mouse): Cyp2c70, Cytochrome P450 2C70 (Q91W64; physiological direction left-to-right; experimental; PMID:27638959)
- Rattus norvegicus (Rat): Cyp2c70, Cytochrome P450 2C70 (P19225; physiological direction left-to-right; by similarity)

Literature: PMID:27638959
